NR1H3: innate immunity interactions
Curated in InnateDB. Organism: Homo sapiens.

NR1H3 interacts with Abca1 (physical association; Abca1 dna). chromatin immunoprecipitation assay, macrophage, ascites, PMID 21757649
NR1H3 interacts with IRF8 (physical association). chromatin immunoprecipitation assay, B cell, Burkitt lymphoma cell line, PMID 22096565
NR1H3 interacts with Irf8 (physical association). chromatin immunoprecipitation assay, macrophage, ascites, PMID 21757649
NR1H3 physically interacts with Ccl24 (physical interaction; Ccl24 dna). chromatin immunoprecipitation assay, macrophage, ascites, PMID 18250151